TRNA modification in Xylella fastidiosa (strain 9a5c)

Class: tRNA modification

Member: tRNA-cytidine(32) 2-sulfurtransferase, gene ttcA (XF_0569), UniProt Q9PFT8, EC 2.8.1.-
  cytidine(32) in tRNA + S-sulfanyl-L-cysteinyl-[cysteine desulfurase] + AH2 + ATP => 2-thiocytidine(32) in tRNA + L-cysteinyl-[cysteine desulfurase] + A + AMP + diphosphate + H(+) [RHEA:57048]
  Cofactors: Mg(2+), [4Fe-4S] cluster
  Location: Cytoplasm
  Evidence for the pathway: by sequence model
